A KEGG ortholog group

## Pathways
- Two-component system (map02020)

## Functional classification
- KEGG Orthology (KO) > Brite Hierarchies > Protein families: signaling and cellular processes > Two-component system
- Two-component system > NarL family > LiaS-LiaR (cell wall stress response)

Name of this ortholog: two-component system, NarL family, response regulator LiaR
KEGG ortholog K11618
Symbol: liaR

## Genes in model organisms
- Bacillus subtilis subsp. subtilis 168: liaR

## Cross-references
- COG: COG2197
- GO: 0000156

## References
- Mascher T et al. Antibiotic-inducible promoter regulated by the cell envelope stress-sensing two-component system LiaRS of Bacillus subtilis. Antimicrob Agents Chemother 48:2888-96 (2004) PMID:15273097 [Bacillus]
- Hyyrylainen HL et al. Transcriptome analysis of the secretion stress response of Bacillus subtilis. Appl Microbiol Biotechnol 67:389-96 (2005) PMID:15856219 [Bacillus]
